probable C4-dicarboxylate-binding periplasmic protein (PA0884); also called dctP

Organism: Pseudomonas aeruginosa PAO1
Location: Periplasmic
General function: transport